MNXR201171: reaction in the MetaNetX namespace

Reaction: 7-oxo-25-hydroxycholesterol + H(+) + NADPH = 7beta-25-dihydroxycholesterol + NADP(+)
Mass and charge balanced.
Compounds:
- 7-oxo-25-hydroxycholesterol (MNXM1131835; chebi:180497), C27H44O3, charge 0, SMILES C[C@H](CCCC(C)(C)O)[C@H]1CC[C@H]2[C@@H]3C(=O)C=C4C[C@@H](O)CC[C@]4(C)[C@H]3CC[C@]12C
- H(+) (MNXM1; mnx:PROTON), H, charge 1, SMILES [H+]
- NADPH (MNXM738702; chebi:57783), C21H26N7O17P3, charge -4, SMILES NC(=O)C1=CN([C@@H]2O[C@H](COP(=O)([O-])OP(=O)([O-])OC[C@H]3O[C@@H](N4C=NC5=C4N=CN=C5N)[C@H](OP(=O)([O-])[O-])[C@@H]3O)[C@@H](O)[C@H]2O)C=CC1
- 7beta-25-dihydroxycholesterol (MNXM1131836; chebi:180498), C27H46O3, charge 0, SMILES C[C@H](CCCC(C)(C)O)[C@H]1CC[C@H]2[C@@H]3[C@@H](O)C=C4C[C@@H](O)CC[C@]4(C)[C@H]3CC[C@]12C
- NADP(+) (MNXM5; chebi:58349), C21H25N7O17P3, charge -3, SMILES NC(=O)C1=CC=C[N+]([C@@H]2O[C@H](COP(=O)([O-])OP(=O)([O-])OC[C@H]3O[C@@H](N4C=NC5=C4N=CN=C5N)[C@H](OP(=O)([O-])[O-])[C@@H]3O)[C@@H](O)[C@H]2O)=C1

The same reaction in each source database:
- Rhea 68860: 7-oxo-25-hydroxycholesterol + NADPH + H(+) = 7beta-25-dihydroxycholesterol + NADP(+)
